One-carbon metabolism, DNA/histone methylation, and drug interaction
Epigenetics in Lewy Body Diseases: Impact on Gene Expression, Utility as a Biomarker, and Possibilities for Therapy. Aintzane Urbizu, et al. Int J Mol Sci. 2020 Jul;21(13):4718. PMC7369933, F3

One-carbon metabolism, DNA/histone methylation, and drug interaction. Folate is the center of one-carbon metabolism, which involves three biochemical processes, the folate cycle, methionine cycle, and trans-sulfuration pathway. A set of enzymes (in bold) and coenzymes (in green boxes) catalyzes the different reactions. DNA methyltransferases (DNMTs) control DNA- and histone methylation through methyl groups from SAM. Deficits in folic acid and vitamins B12, B6, and B2 increase homocysteine levels inhibiting DNMTs. Dopamine replacement therapies supply L-dopamine that is converted by either catechol-O-methyltransferase (COMT) into 3-O-Methyldopa (3-OMD) by consuming methyl groups from S-adenosylmethionine (SAM), or aromatic L-amino acid decarboxylase (AADC) to generate dopamine. This dopamine can be metabolized into two substances, 3-ethoxyxtyramine (3-MT) and 3,4-Dihydroxyphenylacetic acid (DOPAC), both converted into homovanillic acid (HVA) and excreted in the urine. Both reactions are catalyzed by COMT using methyl groups from SAM, and by monoamine oxidase (MAO).

Text mining of the figure suggests these Homo sapiens genes: COMT, VIT, HLA-DRB1, MTHFD1, MTHFR
